Complex: Minor Spliceosomal B-act complex
Organism: Homo sapiens
Complex Portal accession: CPX-26509
Also called: Minor B-act spliceosome complex; Minor B-activated spliceosome complex

Catalytically activated Minor spliceosome (B-act) complex. The Minor spliceosome catalyses the removal of an atypical (U12) class of eukaryotic precursor-mRNA (pre-mRNA) introns and is thought to excise approximately 1 in 300 introns in human pre-mRNA. U12 introns constitute roughly 0.5% of all introns, and are recognizable by their non-consensus AT-AC termini as well as a high degree of conservation at the 5' splice site. U12-dependent introns are thought to be evolutionarily ancient but absent in many species including model organisms such as Caenorhabditis elegans and Saccharomyces cerevisiae. The minor spliceosome contains several specific low-abundance snRNPs, including U11, U12, U4atac, U6atac and the common U5 snRNP also present in the major spliceosome. U12-type intron containing genes are mainly related to information processing functions, including DNA replication and repair, transcription, RNA processing, and translation, but can also be found in genes related to cytoskeletal organization, vesicular transport, and voltage-gated ion channel activity.

Properties: The U11 and U4atac snRNPs of the minor pre-B spliceosome complex (CPX-26506) are displaced, following which the pre-B complex undergoes further remodelling to become the activated B-spliceosome (this complex). The U6atac and U12 snRNAs recognize the 5' splice site and branch point sequence of the U12-type introns, respectively. The catalytic center is stabilized by five newly identified proteins absent in the Major B-act spliceosome - SCNM1, RBM48, ARMC7, PPIL2 and CRIPT: 1) SCNM1 mirrors the function of the Major spliceosome's SF3A complex (CPX-2565), 2) RBM48-ARMC7 binds U6atac snRNA 5'-terminus, 3) PPIL2 coordinates U5 snRNP's loop I stabilizing it, while, 4) CRIPT stabilizes U12 snRNP.

Gene Ontology: mRNA splicing, via spliceosome (GO:0000398); RNA exonuclease activity (GO:0004532); U12-type catalytic step 2 spliceosome (GO:0071018)

Components:
1. precursor messenger RNA (CHEBI:139356), 1 copy
2. the complex SF3B complex (CPX-2227), 1 copy
3. the complex Retention and splicing complex (CPX-26447), 1 copy
4. RNF113A (E3 ubiquitin-protein ligase RNF113A, UniProt O15541), 1 copy
5. PLRG1 (Pleiotropic regulator 1, UniProt O43660), 1 copy
6. DHX16 (Pre-mRNA-splicing factor ATP-dependent RNA helicase DHX16, UniProt O60231), 1 copy
7. SNRNP200 (U5 small nuclear ribonucleoprotein 200 kDa helicase, UniProt O75643)
8. SNRPB (Small nuclear ribonucleoprotein-associated proteins B and B', UniProt P14678), 2 copies
9. SNRPE (Small nuclear ribonucleoprotein E, UniProt P62304), 2 copies
10. SNRPF (Small nuclear ribonucleoprotein F, UniProt P62306), 2 copies
11. SNRPG (Small nuclear ribonucleoprotein G, UniProt P62308), 2 copies
12. SNRPD1 (Small nuclear ribonucleoprotein Sm D1, UniProt P62314), 2 copies
13. SNRPD2 (Small nuclear ribonucleoprotein Sm D2, UniProt P62316), 2 copies
14. SNRPD3 (Small nuclear ribonucleoprotein Sm D3, UniProt P62318), 2 copies
15. PPIL2 (RING-type E3 ubiquitin-protein ligase PPIL2, UniProt Q13356), 1 copy
16. SNW1 (SNW domain-containing protein 1, UniProt Q13573), 1 copy
17. EFTUD2 (116 kDa U5 small nuclear ribonucleoprotein component, UniProt Q15029), 1 copy
18. RBM48 (RNA-binding protein 48, UniProt Q5RL73), 1 copy
19. PRPF8 (Pre-mRNA-processing-splicing factor 8, UniProt Q6P2Q9), 1 copy
20. CWC27 (Spliceosome-associated protein CWC27 homolog, UniProt Q6UX04), 1 copy
21. SRRM1 (Serine/arginine repetitive matrix protein 1, UniProt Q8IYB3), 1 copy
22. GPKOW (G-patch domain and KOW motifs-containing protein, UniProt Q92917), 1 copy
23. SNRNP40 (U5 small nuclear ribonucleoprotein 40 kDa protein, UniProt Q96DI7), 1 copy
24. CDC5L (Cell division cycle 5-like protein, UniProt Q99459), 1 copy
25. SCNM1 (Sodium channel modifier 1, UniProt Q9BWG6), 1 copy
26. CRNKL1 (Crooked neck-like protein 1, UniProt Q9BZJ0), 1 copy
27. ARMC7 (Armadillo repeat-containing protein 7, UniProt Q9H6L4), 1 copy
28. CWC22 (Pre-mRNA-splicing factor CWC22 homolog, UniProt Q9HCG8), 1 copy
29. CWC15 (Spliceosome-associated protein CWC15 homolog, UniProt Q9P013), 1 copy
30. CRIPT (Cysteine-rich PDZ-binding protein, UniProt Q9P021), 1 copy
31. SRRM2 (Serine/arginine repetitive matrix protein 2, UniProt Q9UQ35), 1 copy
32. RNA URS0000443498_9606, 1 copy
33. RNA URS0000631BD4_9606, 1 copy
34. RNA URS00006ECA78_9606, 1 copy

All protein subunits: ARMC7, BUD13, CDC5L, CRIPT, CRNKL1, CWC15, CWC22, CWC27, DHX16, EFTUD2, GPKOW, PHF5A, PLRG1, PPIL2, PRPF8, RBM48, RBMX2, RNF113A, SCNM1, SF3B1, SF3B2, SF3B3, SF3B4, SF3B5, SF3B6, SNIP1, SNRNP200, SNRNP40, SNRPB, SNRPD1, SNRPD2, SNRPD3, SNRPE, SNRPF, SNRPG, SNW1, SRRM1, SRRM2
EC: 3.6.4.13, 2.3.2.27
Rhea reactions: RHEA:13065
PDB structures: 7DVQ
EMDB maps: EMD-30878, EMD-30879
hu.MAP: huMAP3_04033.1, huMAP3_02796.1, huMAP3_01686.1, huMAP3_00094.1, huMAP3_06031.1
Evidence: physical interaction evidence used in manual assertion (ECO:0000353); emdb:EMD-30875
References: PMID 28965864, PMID 33509932, PMID 38484052, PMID 23074130